Candidate Homo sapiens genes, from OCR of the figure and alias matching: BDNF, EEF2K, VGF, HNRNPK, AGO2
Candidate Mus musculus genes, from OCR of the figure and alias matching: Bdnf, Eef2k, Vgf, Hnrnpk, Ago2

Caption: This diagram summarizes the dendritic signaling pathways (left side) and subcellular compartments (right side) that have been suggested to contribute to rapid antidepressant responses. Ketamine and scopolamine by stimulating a surge of glutamate release, GLYX-13 via NMDA-R modulation, and TLQP-62 via a yet to be identified receptor, trigger BDNF release, increase BDNF/TrkB signaling, regulate dissociation of RNA binding protein hnRNP K from specific mRNAs, and desuppress translation via mTOR and/or eEF2 pathways. Thus, rapid local synthesis and insertion of GluR1, and rapid local synthesis and secretion of VGF (TLQP-62) and BDNF, are increased, stimulating synaptic plasticity. Identified subcellular compartments in dendrites through which receptors for insertion and proteins for secretion are trafficked include the endoplasmic reticulum Golgi intermediate compartment (ERGIC). Vesicles budding from ERGIC that incorporate receptors with immature patterns of core glycosylation have been identified as endosomes. Large dense core secretory vesicles of the regulated secretory pathway, which could support protein processing (e.g. proBDNF to BDNF) remain to be identified. Abbreviations: LDCV, large dense core vesicle; Rapa, rapamycin; VDCC, voltage-dependent calcium channel.
Paper: Role of a VGF/BDNF/TrkB autoregulatory feedback loop in rapid-acting antidepressant efficacy. Cheng Jiang, et al. J Mol Neurosci. 2019 Jul;68(3):504-509. PMC6338529, F1
Pathway figure: VGF/BDNF/TrkB autoregulatory feedback loop stimulates synaptic plasticity changes in response to rapid-acting antidepressant treatment
